FMN regulon
Delftia acidovorans SPH-1, RegPrecise 3

Biological process: Riboflavin biosynthesis
Effector: Flavin mononucleotide
Regulator family: RF00050
Regulog: FMN - Comamonadaceae
Regulator type: RNA regulatory element
Size: 1 genes in 1 operons
Method: comparative genomics reconstruction; positions are relative to the first gene's start codon

Regulated operons:
- ribH2. Element: AGCGTTCTCAGGGCG... at -277 (score 92.2). Genes: ribH2 (Daci_2196): 6,7-dimethyl-8-ribityllumazine synthase (EC 2.5.1.9).
